Organism: Pseudomonas fluorescens (strain SBW25)

Sub-pathway: D-glyceraldehyde 3-phosphate and glycerone phosphate from D-glucose
Step 2 of 4: Glucose-6-phosphate isomerase, gene pgi (PFLU_5243), UniProt C3K249, EC 5.3.1.9
  alpha-D-glucose 6-phosphate = beta-D-fructose 6-phosphate [RHEA:11816]
  Location: Cytoplasm
  Evidence for the pathway: by sequence model

Sub-pathway: pyruvate from D-glyceraldehyde 3-phosphate
Step 2 of 5: Phosphoglycerate kinase, gene pgk (PFLU_5705), UniProt C3K3F1, EC 2.7.2.3
  (2R)-3-phosphoglycerate + ATP = (2R)-3-phospho-glyceroyl phosphate + ADP [RHEA:14801]
  Location: Cytoplasm
  Evidence for the pathway: by sequence model

Pathway: glycolysis (carbohydrate degradation) in Pseudomonas fluorescens (strain SBW25).
